SOX3: pathway-derived functional interactions
Reactome functional interaction network. Organism: Homo sapiens.

- SOX3 is functionally linked, without direction, to [same complex, shared input] CTNNB1.